EC 2.7.7.99: N-acetyl-alpha-D-muramate 1-phosphate uridylyltransferase (BRENDA)
MetaCyc pathways: peptidoglycan recycling II

Protein:
- murU (Q88QT2); Pseudomonas putida, Pseudomonas putida DSM 6125, Pseudomonas putida ATCC 47054, Pseudomonas putida NCIMB 11950 [Renner-Schneck 2015, Borisova 2014, Gisin 2013, Ukaegbu 2020]

Natural substrates and products:
- UDP + N-acetyl-alpha-D-muramate 1-phosphate -> UDP-N-acetyl-alpha-D-muramate + phosphate; Pseudomonas putida, Pseudomonas putida DSM 6125, Pseudomonas putida NCIMB 11950, Pseudomonas putida ATCC 47054 [Ukaegbu 2020]

Substrates and products:
- no substrates: ATP, CTP, TTP, or GTP; Pseudomonas putida, Pseudomonas putida DSM 6125 [Renner-Schneck 2015]
- no substrates: N-acetyl-D-glucosamine 1-phosphate, N-acetyl-D-galactosamine 1-phosphate; Pseudomonas putida, Pseudomonas putida DSM 6125 [Gisin 2013]
- UTP + N-acetyl-alpha-D-muramate 1-phosphate -> UDP-N-acetyl-alpha-D-muramate + diphosphate; Pseudomonas putida, Pseudomonas putida DSM 6125 [Renner-Schneck 2015, Gisin 2013]

Metals and ions:
- Mg2+ (two Mg2+ ions are likely part of the active site. Mg2+ is not required for substrate binding per se); Pseudomonas putida [Renner-Schneck 2015]

Inhibitors (-):
- EDTA (1 mM, complete loss of activity); Pseudomonas putida [Renner-Schneck 2015]

KM:
- Michaelis-Menten kinetics; Pseudomonas putida [Ukaegbu 2020]

Function:
- metabolism (the two major cell wall recycling enzymes are AmgK and MurU. This specific cell wall recycling machinery, present in many bacterial species including Pseudomonas putida, includes the recycling enzyme AmgK that converts NAM into MurNAc 1-phosphate, which is then converted to UDP-MurNAc (UDP-NAM) by MurU. These enzymes produce UDP-NAM, a critical precursor involved in the initial steps of the bacterial cell wall biosynthesis. Peptidoglycan biosynthetic and recycling pathway, overview); Pseudomonas putida [Ukaegbu 2020]
- physiological function (enzyme is involved in a salvage pathway in Gram-negative bacteria that bypasses de novo biosynthesis of UDP N-acetylmuramic acid. The pathway consisits of anomeric sugar kinase AmgK and the MurNAc alpha-1-phosphate uridylyl transferase MurU. Deletion of the encoding gene increases fosfomycin sensitivity); Pseudomonas putida [Gisin 2013]
- physiological function (the metabolic pathway of anomeric cell wall amino sugar kinase AmgK and uridylyl transferase MurU converts N-acetylmuramic acid to uridine diphosphate-N-acetylmuramic acid. It is responsible for the high intrinsic resistance of Pseudomonas aeruginosa to fosfomycin due to bypassing the fosfomycin-sensitive de novo synthesis of UDP-N-acetylmuramic acid); Pseudomonas putida [Borisova 2014]

Localisation:
- cell wall; Pseudomonas putida [Ukaegbu 2020]

Variants:
- utility of bacterial peptidoglycan recycling enzymes, AmgK and MurU, in the chemoenzymatic synthesis of valuable UDP-sugar substrates. AmgK and MurU are used in situ to produce UDP-NAMs substrates which are subsequently used in in vivo labeling experiments. Synthesis of several 2-amino and N-acetyl muramic acid derivatives, method, detailed overview; Pseudomonas putida [Ukaegbu 2020]

Subunits:
- x * 24000, recombinant detagged enzyme, SDS-PAGE; Pseudomonas putida [Ukaegbu 2020]
- monomer (1 * 24879, calculated for recombinant His-tagged protein); Pseudomonas putida [Renner-Schneck 2015]

Molecular weight:
- 25000-27000 Da (gel filtration); Pseudomonas putida [Renner-Schneck 2015]

pH optimum:
- 7.9 (assay at); Pseudomonas putida [Ukaegbu 2020]

Temperature optimum:
- 22 °C (assay at room temperature); Pseudomonas putida [Ukaegbu 2020]

Crystal structure:
- crystal structures of MurU in native and ligand-bound states at 1.8 A resolution; Pseudomonas putida [Renner-Schneck 2015]

Cloning:
- gene murU, recombinant expression of GST-tagged enzyme in Escherichia coli strain BL21(DE3); Pseudomonas putida [Ukaegbu 2020]

Purification:
- recombinant GST-tagged MurU from Escherichia coli strain BL21(DE3) by glutathione affinity chromatography, tag cleavage by PreScission protease, and gel filtration; Pseudomonas putida [Ukaegbu 2020]

Names used:
- murU; Pseudomonas putida [Renner-Schneck 2015, Borisova 2014, Gisin 2013, Ukaegbu 2020]
- N-acetylmuramate alpha-1-phosphate uridylyltransferase; Pseudomonas putida [Renner-Schneck 2015, Borisova 2014, Gisin 2013]
- pp_0406; Pseudomonas putida [Gisin 2013]

References:
[Renner-Schneck 2015] Renner-Schneck, M.; Hinderberger, I.; Gisin, J.; Exner, T.; Mayer, C.; Stehle, T. Crystal structure of the N-acetylmuramic acid alpha-1-phosphate (MurNAc-alpha1-P) uridylyltransferase MurU, a minimal sugar nucleotidyltransferase and potential drug target enzyme in Gram-negative pathogens (2015), J. Biol. Chem., 290, 10804-10813 .
[Borisova 2014] Borisova, M.; Gisin, J.; Mayer, C. Blocking peptidoglycan recycling in Pseudomonas aeruginosa attenuates intrinsic resistance to fosfomycin (2014), Microb. Drug Resist., 20, 231-237 .
[Gisin 2013] Gisin, J.; Schneider, A.; Naegele, B.; Borisova, M.; Mayer, C. A cell wall recycling shortcut that bypasses peptidoglycan de novo biosynthesis (2013), Nat. Chem. Biol., 9, 491-493 .
[Ukaegbu 2020] Ukaegbu, O.I.; DeMeester, K.E.; Liang, H.; Brown, A.R.; Jones, Z.S.; Grimes, C.L. Utility of bacterial peptidoglycan recycling enzymes in the chemoenzymatic synthesis of valuable UDP sugar substrates (2020), Methods Enzymol., 638, 1-26 .